Relations of Homo sapiens OR8U8 in Comparative Toxicogenomics Database, through Pathway Commons

OR8U8 is affected by aflatoxin B1 [PMID 27153756]; bisphenol A [PMID 31601247]; cyclosporin A [PMID 27989131].